6-Sulfo-sialyl Lewis x
KEGG glycan G12297
Also called: Sialyl 6-sulfo Lewis X; (Gal)1 (GlcNAc)1 (LFuc)1 (Neu5Ac)1 (S)1

Properties:
  Mass: 900.8
  Composition: (Gal)1 (GlcNAc)1 (LFuc)1 (Neu5Ac)1 (S)1

Classification:
  Blood groups and carbohydrate antigens [br08110.html] > Lewis blood group
  Glycan epitopes [br08111.html]

Cross-references:
  CCSD
  GlyTouCan: G23322RK
  JCGGDB: JCGG-STR015938

References:
  de Graffenried CL and Bertozzi CR. Golgi localization of carbohydrate sulfotransferases is a determinant of L-selectin ligand biosynthesis. J Biol Chem 278:40282-95 (2003) PMID:12855678
  Izawa M et al. Expression of sialyl 6-sulfo Lewis X is inversely correlated with conventional sialyl Lewis X expression in human colorectal cancer. Cancer Res 60:1410-6 (2000) PMID:10728707
